An enzyme

Reaction
* dTDP-6-deoxy-beta-L-talose = dTDP-beta-L-rhamnose

Reactions in KEGG
* dTDP-6-deoxy-beta-L-talose <=> dTDP-L-rhamnose (R10279)

Substrates
* dTDP-6-deoxy-beta-L-talose

Products
* dTDP-beta-L-rhamnose

Pathways
* Polyketide sugar unit biosynthesis (map00523)
* Biosynthesis of secondary metabolites (map01110)

Name of this enzyme: dTDP-L-rhamnose 4-epimerase
EC 5.1.3.25
Class: Isomerases > Racemases and epimerases > Acting on carbohydrates and derivatives
Systematic name: dTDP-6-deoxy-beta-L-talose 4-epimerase
Also called: dTDP-4-L-rhamnose 4-epimerase; wbiB (gene name)

Comment
* The equilibrium is strongly towards dTDP-beta-L-rhamnose.

Orthologs
* dTDP-L-rhamnose 4-epimerase (wbiB, K17947)

History
* EC 5.1.3.25 created 2012

References
* Yoo HG et al. A new route to dTDP-6-deoxy-l-talose and dTDP-L-rhamnose: dTDP-L-rhamnose 4-epimerase in Burkholderia thailandensis. Bioorg Med Chem Lett 21:3914-7 (2011) PMID:21640586
